EC 4.2.1.163: 2-oxo-hept-4-ene-1,7-dioate hydratase (BRENDA)
Reaction: (4Z)-2-oxohept-4-enedioate + H2O = (4S)-4-hydroxy-2-oxoheptanedioate
Class: Lyases > Carbon-oxygen lyases > Hydro-lyases
Synonyms: 2-oxohept-3-ene-l,7-dioic acid hydratase, HpcG, OHED hydratase
MetaCyc pathways: 4-hydroxyphenylacetate degradation

Protein:
- Escherichia coli, Escherichia coli C [Burks 1998]
- hpaH (Q46982); Escherichia coli [Izumi 2007]
- hpcG (P42270); Escherichia coli, Escherichia coli C [Adachi 2006, Roper 1995]

Natural substrates and products:
- (4Z)-2-oxohept-4-enedioate + H2O <=> (4S)-4-hydroxy-2-oxoheptanedioate; Escherichia coli, Escherichia coli C [Adachi 2006, Roper 1995, Izumi 2007]
- 2-hydroxy-2,4-heptadiene-1,7-dioate + H2O -> ?; Escherichia coli, Escherichia coli C [Burks 1998]
- 2-oxo-hept-4-ene-1,7-dioate + H2O -> ?; Escherichia coli, Escherichia coli C [Burks 1998]

Substrates and products:
- the enzyme cannot process 2-oxo-3-heptene-1,7 dioate; Escherichia coli [Izumi 2007]

Metals and ions:
- Mg2+ (required); Escherichia coli [Burks 1998]
- Mg2+ (required for activity. The enzyme shows a slight preference for Mn2+ over Mg2+); Escherichia coli [Izumi 2007]
- Mn2+ (required for activity. The enzyme shows a slight preference for Mn2+ over Mg2+); Escherichia coli [Izumi 2007]

Subunits:
- x * 32500, calculated from amino acid sequence; Escherichia coli [Roper 1995]
- homopentamer (2 * 000, calculated from amino acid sequence); Escherichia coli [Izumi 2007]

Molecular weight:
- 32500 Da (x * 32500, calculated from amino acid sequence); Escherichia coli [Roper 1995]

Crystal structure:
- hanging drop vapor diffusion method, crystals of the native and selenomethionine-labelled enzyme are grown at 0.1M MES (pH 6.0), 0.7 M potassium thiocyanate, 7% (w/v) PEG 12000, 5% (w/v) PEG 550 MME, 10 mM dithiothreitol and 0.1 M Tris (pH 7.0), 0.7 M potassium thiocyanate, 6.4% (w/v) PEG 20000, 7% (w/v) PEG 550 MME,10 mM dithiothreitol, respectively; Escherichia coli [Izumi 2007]
- sitting drop vapor diffusion method, using 6.4% (w/v) polyethylene glycol 20000, 5% (w/v) polyethylene glycol 550 monomethyl ether, 0.7 M potassium thiocyanate, in 50 mM MES pH 5.5; Escherichia coli [Adachi 2006]

Cloning:
- expressed in Escherichia coli BL21(DE3) and B834(DE3) cells; Escherichia coli [Izumi 2007]
- expressed in Escherichia coli BL21(DE3) cells; Escherichia coli [Adachi 2006]

Purification:
- ammonium sulfate precipitation, HisTrap column chromatography, and Superdex 75 gel filtration; Escherichia coli [Adachi 2006]
- Q Sepharose column chromatography, phenyl Sepharose column chromatography, and Superdex 200 gel filtration; Escherichia coli [Izumi 2007]

Names used:
- 2-oxohept-3-ene-l,7-dioic acid hydratase; Escherichia coli [Roper 1995]
- HpcG; Escherichia coli [Adachi 2006, Roper 1995, Burks 1998, Izumi 2007]
- OHED hydratase; Escherichia coli [Adachi 2006, Roper 1995]

References:
[Adachi 2006] Adachi, T.; Izumi, A.; Rea, D.; Park, S.Y.; Tame, J.R.; Roper, D.I. Expression, purification and crystallization of 2-oxo-hept-4-ene-1,7-dioate hydratase (HpcG) from Escherichia coli C (2006), Acta Crystallogr. Sect. F, 62, 1010-1012.
[Roper 1995] Roper, D.I.; Stringfellow, J.M.; Cooper, R.A. Sequence of the hpcC and hpcG genes of the meta-fission homoprotocatechuic acid pathway of Escherichia coli C: nearly 40% amino-acid identity with the analogous enzymes of the catechol pathway (1995), Gene, 156, 47-51.
[Burks 1998] Burks, E.; Johnson Jr., W.; Whitman, C. Stereochemical and isotopic labeling studies of 2-oxo-hept-4-ene-1,7-dioate hydratase: Evidence for an enzyme-catalyzed ketonization step in the hydration reaction (1998), J. Am. Chem. Soc., 120, 7665-7675.
[Izumi 2007] Izumi, A.; Rea, D.; Adachi, T.; Unzai, S.; Park, S.Y.; Roper, D.I.; Tame, J.R. Structure and mechanism of HpcG, a hydratase in the homoprotocatechuate degradation pathway of Escherichia coli (2007), J. Mol. Biol., 370, 899-911.